MNXR114361: (11Z,14Z,17Z)-icosatrienoyl-CoA,acceptor:oxygen oxidoreductase (5,6 cis-dehydrogenating)

Reaction: Reduced acceptor + (11Z,14Z,17Z)-eicosatrienoyl-CoA + O2 = (5Z,11Z,14Z,17Z)-eicosatetraenoyl-CoA + Acceptor + 2 H2O
Not balanced or not checked.
Compounds:
- Reduced acceptor (MNXM1102419; keggC:C00030)
- (11Z,14Z,17Z)-eicosatrienoyl-CoA (MNXM1363913; chebi:74328), C41H64N7O17P3S, charge -4, SMILES CC/C=C\C/C=C\C/C=C\CCCCCCCCCC(=O)SCCNC(=O)CCNC(=O)[C@H](O)C(C)(C)COP(=O)([O-])OP(=O)([O-])OC[C@H]1O[C@@H](N2C=NC3=C2N=CN=C3N)[C@H](O)[C@@H]1OP(=O)([O-])[O-]
- O2 (MNXM735438; chebi:15379), O2, charge 0, SMILES O=O
- (5Z,11Z,14Z,17Z)-eicosatetraenoyl-CoA (MNXM13596; chebi:78664), C41H62N7O17P3S, charge -4, SMILES CC/C=C\C/C=C\C/C=C\CCCC/C=C\CCCC(=O)SCCNC(=O)CCNC(=O)[C@H](O)C(C)(C)COP(=O)([O-])OP(=O)([O-])OC[C@H]1O[C@@H](N2C=NC3=C2N=CN=C3N)[C@H](O)[C@@H]1OP(=O)([O-])[O-]
- Acceptor (MNXM8975; keggC:C00028)
- H2O (WATER; mnx:WATER), H2O, charge 0, SMILES [H]O[H]
EC numbers: 1.14.19.37 (acyl-CoA 5-desaturase)

The same reaction in each source database:
- KEGG R11058 ((11Z,14Z,17Z)-icosatrienoyl-CoA,acceptor:oxygen oxidoreductase (5,6 cis-dehydrogenating)): (11Z,14Z,17Z)-Icosatrienoyl-CoA + Reduced acceptor + Oxygen <=> (5Z,11Z,14Z,17Z)-Icosa-5,11,14,17-tetraenoyl-CoA + Acceptor + 2 H2O
